(2R)-O-Phospho-3-sulfolactate
KEGG compound C11536
Also called: (2R)-Phosphosulfolactate

## Properties
  Formula: C3H7O9PS
  Exact mass: 249.9548
  Mol weight: 250.12

## Reactions
  (2R)-O-Phospho-3-sulfolactate + H2O <=> (2R)-3-Sulfolactate + Orthophosphate (R05789, EC 3.1.3.71)
  (2R)-O-Phospho-3-sulfolactate <=> Sulfite + Phosphoenolpyruvate (R07476, EC 4.4.1.19)

## Pathways
  Methane metabolism (map00680)
  Metabolic pathways (map01100)
  Microbial metabolism in diverse environments (map01120)
  Biosynthesis of cofactors (map01240)

## Modules
  Coenzyme M biosynthesis (M00358)

## Cross-references
  PubChem: 13703
  NIKKAJI: J1.682.158F
